One subsystem of iDPM21RW: Model of Dolosigranulum pigrum 83VPs KB5 (BioModels MODEL2012220003), a genome-scale metabolic model of Dolosigranulum pigrum: 1 reaction.

1. Phenylalanine transaminase, EC 2.6.1.42, 2.6.1.1, 2.6.1.57, 2.6.1.58, 2.6.1.5, 2.6.1.9
   2-Oxoglutarate + L-Phenylalanine <-> L-Glutamate + Phenylpyruvate  (cytosol)
   KEGG R00694; MetaNetX MNXR102631

Subsystem: Tropane, piperidine and pyridine alkaloid biosynthesis - general